MAPK8 (Homo sapiens): relations recorded in NetPath
These relations were computed from reaction records, so a cited paper may support only one of the underlying steps.

MAPK8 controls phosphorylation of ATF2 [PMID 7535770, 7737129, 7737130, 7824938, 9169478, 9317150 and 81 more].